Pathway figure: Identification of polo‐like kinase 1 as a therapeutic target in murine lupus
Paper: Identification of polo‐like kinase 1 as a therapeutic target in murine lupus. Yaxi Li, et al. Clin Transl Immunology. 2022;11(1):e1362. PMC8733964, F8

Caption: Schematic representation of the PLK1/mTOR signalling pathway. Phosphorylated Aurora‐A is elevated in murine lupus, which is highly conducive to the activation of PLK1. Activation of the PLK1 on Thr 210 regulates downstream mTOR association with a regulatory‐associated protein of mTOR (RAPTOR; a required component of mTORC1), but not the rapamycin‐insensitive companion of mTOR (RICTOR; a required component of mTORC2). Activated 4E‐BP1 is also a consequence of downstream mTORC1 mediated response to PLK1 regulation. Given that all of the above changes are observed in murine lupus, and the observation that PLK1 inhibition ameliorates systemic and renal lupus in mice, the pathogenic cascade shown is likely to be central in lupus pathogenesis.
